MNXR203975: reaction in the MetaNetX namespace

Reaction: CO2 (MNXM13) + 3-Oxododecanoyl-[acyl-carrier protein] (MNXM1563604) + acyl carrier protein (MNXM1563620) = Decanoyl-ACP (n-C10:0ACP) (MNXM1563944) + Malonyl-[acyl-carrier protein] (MNXM1564024)
Not balanced or not checked.
Compounds:
- CO2 (MNXM13; chebi:16526), CO2, charge 0, SMILES O=C=O
- 3-Oxododecanoyl-[acyl-carrier protein] (MNXM1563604; vmhM:3oddecACP), C23H41N2O9PS*, charge -1, SMILES [*]OP(=O)([O-])OCC(C)(C)C(O)C(=O)NCCC(=O)NCCSC(=O)CC(=O)CCCCCCCCC
- acyl carrier protein (MNXM1563620; vmhM:ACP), H4S*, charge 0, SMILES [H]S[*]([H])([H])[H]
- Decanoyl-ACP (n-C10:0ACP) (MNXM1563944; vmhM:dcaACP), C21H39N2O8PS*, charge -1, SMILES [*]OP(=O)([O-])OCC(C)(C)C(O)C(=O)NCCC(=O)NCCSC(=O)CCCCCCCCC
- Malonyl-[acyl-carrier protein] (MNXM1564024; vmhM:malACP), C3H3O3S*, charge 0, SMILES [*]SC(=O)CC(=O)O

The same reaction in each source database:
- VMH 3OAS120: h + Malonyl-[acyl-carrier protein] + Decanoyl-ACP (n-C10:0ACP) => Carbon dioxide + acyl carrier protein + 3-Oxododecanoyl-[acyl-carrier protein]
